Published model iZM363: Transport
Organism: an organism that the file does not name
148 reactions.
The model file names no subsystems; reactions are grouped by the subsystem or pathway that their identifiers have in BiGG, VMH, KEGG or MetaCyc, so a group may be only a fragment of its pathway.

- glc-D_e [extracellular] -> glc_LSQBKTD_RSQBKT [no Compartment]. T001, no gene assigned.
- amet [extracellular] <-> amet [no Compartment]. T004, no gene assigned.
- a-5mta_e [extracellular] <-> a_5mta [no Compartment]. T005, no gene assigned.
- Undecaprenyl phosphate [extracellular] <-> Undecaprenyl phosphate [no Compartment]. T006, no gene assigned.
- s7p [extracellular] <-> s7p [no Compartment]. T007, no gene assigned.
- a-14aDg-n-_e [extracellular] <-> a_14aDg_n [no Compartment]. T009, no gene assigned.
- FMN [extracellular] <-> FMN [no Compartment]. T010, no gene assigned.
- etoh [no Compartment] -> etoh [extracellular]. T011, no gene assigned.
- h2 [no Compartment] <-> h2 [extracellular]. T013, no gene assigned.
- H+ [no Compartment] <-> H+ [extracellular]. T014, no gene assigned.
- n2 [no Compartment] <-> n2 [extracellular]. T015, no gene assigned.
- Acetaldehyde [extracellular] <-> Acetaldehyde [no Compartment]. T017, no gene assigned.
- ac [extracellular] + H+ [extracellular] <-> ac [no Compartment] + H+ [no Compartment]. T020, no gene assigned.
- alltn [extracellular] + H+ [extracellular] <-> alltn [no Compartment] + H+ [no Compartment]. T021, no gene assigned.
- ATP C10H12N5O13P3 [no Compartment] + H2O [no Compartment] + spmd [extracellular] -> ADP C10H12N5O10P2 [no Compartment] + H+ [no Compartment] + Phosphate [no Compartment] + spmd [no Compartment]. T022, no gene assigned.
- ATP C10H12N5O13P3 [no Compartment] + H2O [no Compartment] + his-L_e [extracellular] -> ADP C10H12N5O10P2 [no Compartment] + H+ [no Compartment] + his_LSQBKTL_RSQBKT [no Compartment] + Phosphate [no Compartment]. T023, no gene assigned.
- H+ [extracellular] + his-L_e [extracellular] <-> H+ [no Compartment] + his_LSQBKTL_RSQBKT [no Compartment]. T024, no gene assigned.
- ATP C10H12N5O13P3 [no Compartment] + H2O [no Compartment] + ile-L_e [extracellular] -> ADP C10H12N5O10P2 [no Compartment] + H+ [no Compartment] + ile_LSQBKTL_RSQBKT [no Compartment] + Phosphate [no Compartment]. T025, no gene assigned.
- H+ [extracellular] + ile-L_e [extracellular] <-> H+ [no Compartment] + ile_LSQBKTL_RSQBKT [no Compartment]. T026, no gene assigned.
- ATP C10H12N5O13P3 [no Compartment] + H2O [no Compartment] + tsul [extracellular] -> ADP C10H12N5O10P2 [no Compartment] + H+ [no Compartment] + Phosphate [no Compartment] + tsul [no Compartment]. T027, no gene assigned.
- Glycolate C2H3O3 [extracellular] + H+ [extracellular] <-> Glycolate C2H3O3 [no Compartment] + H+ [no Compartment]. T029, no gene assigned.
- asp-L_e [extracellular] + ATP C10H12N5O13P3 [no Compartment] + H2O [no Compartment] -> ADP C10H12N5O10P2 [no Compartment] + asp_LSQBKTL_RSQBKT [no Compartment] + H+ [no Compartment] + Phosphate [no Compartment]. T030, no gene assigned.
- asp-L_e [extracellular] + H+ [extracellular] -> asp_LSQBKTL_RSQBKT [no Compartment] + H+ [no Compartment]. T031, no gene assigned.
- asp-L_e [extracellular] + 2 H+ [extracellular] -> asp_LSQBKTL_RSQBKT [no Compartment] + 2 H+ [no Compartment]. T032, no gene assigned.
- asp-L_e [extracellular] + 3 H+ [extracellular] -> asp_LSQBKTL_RSQBKT [no Compartment] + 3 H+ [no Compartment]. T033, no gene assigned.
- ATP C10H12N5O13P3 [no Compartment] + fe2 [extracellular] + H2O [no Compartment] -> ADP C10H12N5O10P2 [no Compartment] + fe2 [no Compartment] + H+ [no Compartment] + Phosphate [no Compartment]. T034, no gene assigned.
- CO2 [extracellular] <-> CO2 [no Compartment]. T035, no gene assigned.
- acnam [extracellular] + H+ [extracellular] -> acnam [no Compartment] + H+ [no Compartment]. T036, no gene assigned.
- nac [extracellular] -> nac [no Compartment]. T037, no gene assigned.
- ATP C10H12N5O13P3 [no Compartment] + H2O [no Compartment] + xyl-D_e [extracellular] -> ADP C10H12N5O10P2 [no Compartment] + H+ [no Compartment] + Phosphate [no Compartment] + xyl_LSQBKTD_RSQBKT [no Compartment]. T038, no gene assigned.
- H+ [extracellular] + xyl-D_e [extracellular] -> H+ [no Compartment] + xyl_LSQBKTD_RSQBKT [no Compartment]. T039, no gene assigned.
- adn [extracellular] + H+ [extracellular] -> adn [no Compartment] + H+ [no Compartment]. T041, no gene assigned.
- adn [extracellular] + H+ [extracellular] <-> adn [no Compartment] + H+ [no Compartment]. T042, no gene assigned.
- ATP C10H12N5O13P3 [no Compartment] + chol [extracellular] + H2O [no Compartment] -> ADP C10H12N5O10P2 [no Compartment] + chol [no Compartment] + H+ [no Compartment] + Phosphate [no Compartment]. T043, no gene assigned.
- chol [extracellular] + H+ [extracellular] <-> chol [no Compartment] + H+ [no Compartment]. T044, no gene assigned.
- ade [extracellular] + H+ [extracellular] <-> ade [no Compartment] + H+ [no Compartment]. T045, no gene assigned.
- H+ [extracellular] + Indole [extracellular] <-> H+ [no Compartment] + Indole [no Compartment]. T046, no gene assigned.
- dha [extracellular] <-> dha [no Compartment]. T047, no gene assigned.
- H+ [extracellular] + ura [extracellular] -> H+ [no Compartment] + ura [no Compartment]. T048, no gene assigned.
- H+ [extracellular] + ura [extracellular] <-> H+ [no Compartment] + ura [no Compartment]. T049, no gene assigned.
- ala-L_e [extracellular] + ATP C10H12N5O13P3 [no Compartment] + H2O [no Compartment] -> ADP C10H12N5O10P2 [no Compartment] + ala_LSQBKTL_RSQBKT [no Compartment] + H+ [no Compartment] + Phosphate [no Compartment]. T050, no gene assigned.
- ala-L_e [extracellular] + H+ [extracellular] <-> ala_LSQBKTL_RSQBKT [no Compartment] + H+ [no Compartment]. T051, no gene assigned.
- gua [extracellular] <-> gua [no Compartment]. T059, no gene assigned.
- gua [extracellular] + H+ [extracellular] -> gua [no Compartment] + H+ [no Compartment]. T060, no gene assigned.
- hxan [extracellular] <-> hxan [no Compartment]. T061, no gene assigned.
- O2 [extracellular] <-> O2 [no Compartment]. T062, no gene assigned.
- ATP C10H12N5O13P3 [no Compartment] + H2O [no Compartment] + val-L_e [extracellular] -> ADP C10H12N5O10P2 [no Compartment] + H+ [no Compartment] + Phosphate [no Compartment] + val_LSQBKTL_RSQBKT [no Compartment]. T064, no gene assigned.
- H+ [extracellular] + val-L_e [extracellular] <-> H+ [no Compartment] + val_LSQBKTL_RSQBKT [no Compartment]. T065, no gene assigned.
- fru [extracellular] + pep [no Compartment] -> f1p [no Compartment] + pyr [no Compartment]. T066, no gene assigned.
- H+ [extracellular] + pyr [extracellular] <-> H+ [no Compartment] + pyr [no Compartment]. T147, no gene assigned.
- fru [extracellular] + pep [no Compartment] -> f6p [no Compartment] + pyr [no Compartment]. T067, no gene assigned.
- akg [extracellular] + H+ [extracellular] <-> akg [no Compartment] + H+ [no Compartment]. T068, no gene assigned.
- gly [extracellular] + H+ [extracellular] <-> gly [no Compartment] + H+ [no Compartment]. T069, no gene assigned.
- gly [extracellular] + H+ [extracellular] <-> gly [no Compartment] + H+ [no Compartment]. T118, no gene assigned.
- N-Acetyl-D-glucosamine [extracellular] + pep [no Compartment] -> N-Acetyl-D-glucosamine 6-phosphate [no Compartment] + pyr [no Compartment]. T072, no gene assigned.
- H+ [extracellular] + trp-L_e [extracellular] <-> H+ [no Compartment] + trp_LSQBKTL_RSQBKT [no Compartment]. T077, no gene assigned.
- man [extracellular] + pep [no Compartment] -> D-Mannose 6-phosphate [no Compartment] + pyr [no Compartment]. T078, no gene assigned.
- a-26dap-M_e [extracellular] + ATP C10H12N5O13P3 [no Compartment] + H2O [no Compartment] -> a-26dap[M] [no Compartment] + ADP C10H12N5O10P2 [no Compartment] + H+ [no Compartment] + Phosphate [no Compartment]. T079, no gene assigned.
- H+ [extracellular] + idon-L_e [extracellular] <-> H+ [no Compartment] + idon_LSQBKTL_RSQBKT [no Compartment]. T080, no gene assigned.
- H+ [extracellular] + Thymidine C10H14N2O5 [extracellular] -> H+ [no Compartment] + Thymidine C10H14N2O5 [no Compartment]. T081, no gene assigned.
- H+ [extracellular] + Thymidine C10H14N2O5 [extracellular] <-> H+ [no Compartment] + Thymidine C10H14N2O5 [no Compartment]. T082, no gene assigned.
- H+ [extracellular] + xtsn [extracellular] <-> H+ [no Compartment] + xtsn [no Compartment]. T084, no gene assigned.
- din [extracellular] + H+ [extracellular] -> din [no Compartment] + H+ [no Compartment]. T085, no gene assigned.
- H+ [extracellular] + lac-D_e [extracellular] <-> H+ [no Compartment] + lac_LSQBKTD_RSQBKT [no Compartment]. T086, no gene assigned.
- ATP C10H12N5O13P3 [no Compartment] + Glycerol 3-phosphate [extracellular] + H2O [no Compartment] -> ADP C10H12N5O10P2 [no Compartment] + Glycerol 3-phosphate [no Compartment] + H+ [no Compartment] + Phosphate [no Compartment]. T087, no gene assigned.
- Glycerol 3-phosphate [extracellular] + Phosphate [no Compartment] -> Glycerol 3-phosphate [no Compartment] + Phosphate [extracellular]. T088, no gene assigned.
- dad-2_e [extracellular] + H+ [extracellular] -> dad_LSQBKT2_RSQBKT [no Compartment] + H+ [no Compartment]. T089, no gene assigned.
- arg-L_e [extracellular] + orn_LSQBKTL_RSQBKT [no Compartment] <-> arg_LSQBKTL_RSQBKT [no Compartment] + orn [extracellular]. T090, no gene assigned.
- orn_LSQBKTL_RSQBKT [no Compartment] + ptrc [extracellular] <-> orn [extracellular] + ptrc [no Compartment]. T131, no gene assigned.
- H+ [extracellular] + ptrc [extracellular] <-> H+ [no Compartment] + ptrc [no Compartment]. T133, no gene assigned.
- arg-L_e [extracellular] + ATP C10H12N5O13P3 [no Compartment] + H2O [no Compartment] -> ADP C10H12N5O10P2 [no Compartment] + arg_LSQBKTL_RSQBKT [no Compartment] + H+ [no Compartment] + Phosphate [no Compartment]. T091, no gene assigned.
- duri [extracellular] + H+ [extracellular] -> duri [no Compartment] + H+ [no Compartment]. T092, no gene assigned.
- ATP C10H12N5O13P3 [no Compartment] + H2O [no Compartment] + thr-L_e [extracellular] -> ADP C10H12N5O10P2 [no Compartment] + H+ [no Compartment] + Phosphate [no Compartment] + thr_LSQBKTL_RSQBKT [no Compartment]. T093, no gene assigned.
- H+ [extracellular] + thr-L_e [extracellular] <-> H+ [no Compartment] + thr_LSQBKTL_RSQBKT [no Compartment]. T094, no gene assigned.
- g6p [extracellular] + 2 Phosphate [no Compartment] -> g6p [no Compartment] + 2 Phosphate [extracellular]. T096, no gene assigned.
- ATP C10H12N5O13P3 [no Compartment] + glu-L_e [extracellular] + H2O [no Compartment] -> ADP C10H12N5O10P2 [no Compartment] + glu_LSQBKTL_RSQBKT [no Compartment] + H+ [no Compartment] + Phosphate [no Compartment]. T099, no gene assigned.
- a_4abut [no Compartment] + glu-L_e [extracellular] <-> a-4abut_e [extracellular] + glu_LSQBKTL_RSQBKT [no Compartment]. T071, no gene assigned.
- a-4abut_e [extracellular] + H+ [extracellular] -> a_4abut [no Compartment] + H+ [no Compartment]. T070, no gene assigned.
- glu-L_e [extracellular] + H+ [extracellular] <-> glu_LSQBKTL_RSQBKT [no Compartment] + H+ [no Compartment]. T100, no gene assigned.
- csn [extracellular] + H+ [extracellular] -> csn [no Compartment] + H+ [no Compartment]. T102, no gene assigned.
- Urea CH4N2O [extracellular] <-> Urea CH4N2O [no Compartment]. T103, no gene assigned.
- ATP C10H12N5O13P3 [no Compartment] + H2O [no Compartment] + Maltotriose C18H32O16 [extracellular] -> ADP C10H12N5O10P2 [no Compartment] + H+ [no Compartment] + Maltotriose C18H32O16 [no Compartment] + Phosphate [no Compartment]. T104, no gene assigned.
- gsn [extracellular] + H+ [extracellular] -> gsn [no Compartment] + H+ [no Compartment]. T105, no gene assigned.
- D-Mannose 6-phosphate [extracellular] + 2 Phosphate [no Compartment] -> D-Mannose 6-phosphate [no Compartment] + 2 Phosphate [extracellular]. T106, no gene assigned.
- H+ [extracellular] + ins [extracellular] -> H+ [no Compartment] + ins [no Compartment]. T109, no gene assigned.
- H+ [extracellular] + ins [extracellular] <-> H+ [no Compartment] + ins [no Compartment]. T110, no gene assigned.
- cytd [extracellular] + H+ [extracellular] -> cytd [no Compartment] + H+ [no Compartment]. T111, no gene assigned.
- cytd [extracellular] + H+ [extracellular] <-> cytd [no Compartment] + H+ [no Compartment]. T112, no gene assigned.
- ATP C10H12N5O13P3 [no Compartment] + gal [extracellular] + H2O [no Compartment] -> ADP C10H12N5O10P2 [no Compartment] + gal [no Compartment] + H+ [no Compartment] + Phosphate [no Compartment]. T113, no gene assigned.
- gal [extracellular] + H+ [extracellular] -> gal [no Compartment] + H+ [no Compartment]. T114, no gene assigned.
- ala-D_e [extracellular] + H+ [extracellular] <-> ala_LSQBKTD_RSQBKT [no Compartment] + H+ [no Compartment]. T117, no gene assigned.
- ATP C10H12N5O13P3 [no Compartment] + H2O [no Compartment] + leu-L_e [extracellular] -> ADP C10H12N5O10P2 [no Compartment] + H+ [no Compartment] + leu_LSQBKTL_RSQBKT [no Compartment] + Phosphate [no Compartment]. T121, no gene assigned.
- H+ [extracellular] + leu-L_e [extracellular] <-> H+ [no Compartment] + leu_LSQBKTL_RSQBKT [no Compartment]. T122, no gene assigned.
- arab-L_e [extracellular] + ATP C10H12N5O13P3 [no Compartment] + H2O [no Compartment] -> ADP C10H12N5O10P2 [no Compartment] + arab_LSQBKTL_RSQBKT [no Compartment] + H+ [no Compartment] + Phosphate [no Compartment]. T123, no gene assigned.
- arab-L_e [extracellular] + H+ [extracellular] <-> arab_LSQBKTL_RSQBKT [no Compartment] + H+ [no Compartment]. T124, no gene assigned.
- dgsn [extracellular] + H+ [extracellular] -> dgsn [no Compartment] + H+ [no Compartment]. T125, no gene assigned.
- H+ [extracellular] + phe-L_e [extracellular] <-> H+ [no Compartment] + phe_LSQBKTL_RSQBKT [no Compartment]. T126, no gene assigned.
- H+ [extracellular] + uri [extracellular] -> H+ [no Compartment] + uri [no Compartment]. T128, no gene assigned.
- H+ [extracellular] + uri [extracellular] <-> H+ [no Compartment] + uri [no Compartment]. T129, no gene assigned.
- ATP C10H12N5O13P3 [no Compartment] + gln-L_e [extracellular] + H2O [no Compartment] -> ADP C10H12N5O10P2 [no Compartment] + gln_LSQBKTL_RSQBKT [no Compartment] + H+ [no Compartment] + Phosphate [no Compartment]. T130, no gene assigned.
- ATP C10H12N5O13P3 [no Compartment] + H2O [no Compartment] + ptrc [extracellular] -> ADP C10H12N5O10P2 [no Compartment] + H+ [no Compartment] + Phosphate [no Compartment] + ptrc [no Compartment]. T132, no gene assigned.
- H+ [extracellular] + tyr-L_e [extracellular] <-> H+ [no Compartment] + tyr_LSQBKTL_RSQBKT [no Compartment]. T134, no gene assigned.
- H+ [extracellular] + tyr-L_e [extracellular] <-> H+ [no Compartment] + tyr_LSQBKTL_RSQBKT [no Compartment]. T165, no gene assigned.
- xan [extracellular] <-> xan [no Compartment]. T135, no gene assigned.
- H+ [extracellular] + xan [extracellular] -> H+ [no Compartment] + xan [no Compartment]. T136, no gene assigned.
- H+ [extracellular] + ser-D_e [extracellular] <-> H+ [no Compartment] + ser_LSQBKTL_RSQBKT [no Compartment]. T138, no gene assigned.
- ATP C10H12N5O13P3 [no Compartment] + H2O [no Compartment] + pro-L_e [extracellular] -> ADP C10H12N5O10P2 [no Compartment] + H+ [no Compartment] + Phosphate [no Compartment] + pro_LSQBKTL_RSQBKT [no Compartment]. T141, no gene assigned.
- H+ [extracellular] + pro-L_e [extracellular] <-> H+ [no Compartment] + pro_LSQBKTL_RSQBKT [no Compartment]. T142, no gene assigned.
- ATP C10H12N5O13P3 [no Compartment] + cys-L_e [extracellular] + H2O [no Compartment] -> ADP C10H12N5O10P2 [no Compartment] + cys_LSQBKTL_RSQBKT [no Compartment] + H+ [no Compartment] + Phosphate [no Compartment]. T143, no gene assigned.
- glcn [extracellular] + H+ [extracellular] <-> glcn [no Compartment] + H+ [no Compartment]. T144, no gene assigned.
- asn-L_e [extracellular] + ATP C10H12N5O13P3 [no Compartment] + H2O [no Compartment] -> ADP C10H12N5O10P2 [no Compartment] + asn_LSQBKTL_RSQBKT [no Compartment] + H+ [no Compartment] + Phosphate [no Compartment]. T145, no gene assigned.
- asn-L_e [extracellular] + H+ [extracellular] <-> asn_LSQBKTL_RSQBKT [no Compartment] + H+ [no Compartment]. T146, no gene assigned.
- ATP C10H12N5O13P3 [no Compartment] + H2O [no Compartment] + so4 [extracellular] -> ADP C10H12N5O10P2 [no Compartment] + H+ [no Compartment] + Phosphate [no Compartment] + so4 [no Compartment]. T148, no gene assigned.
- H+ [extracellular] + mal [extracellular] -> 2 H+ [no Compartment] + mal [no Compartment]. T150, no gene assigned.
- 3 H+ [extracellular] + mal [extracellular] -> 3 H+ [no Compartment] + mal [no Compartment]. T151, no gene assigned.
- fum [extracellular] + 2 H+ [extracellular] -> fum [no Compartment] + 2 H+ [no Compartment]. T154, no gene assigned.
- fum [extracellular] + succ [no Compartment] <-> fum [no Compartment] + succ [extracellular]. T057, no gene assigned.
- fum [extracellular] + succ [no Compartment] <-> fum [no Compartment] + succ [extracellular]. T156, no gene assigned.
- succ [no Compartment] <-> succ [extracellular]. T012, no gene assigned.
- ATP C10H12N5O13P3 [no Compartment] + H2O [no Compartment] + succ [extracellular] -> ADP C10H12N5O10P2 [no Compartment] + H+ [no Compartment] + Phosphate [no Compartment] + succ [no Compartment]. T053, no gene assigned.
- cit [extracellular] + succ [no Compartment] -> cit [no Compartment] + succ [extracellular]. T052, no gene assigned.
- 2 H+ [extracellular] + succ [extracellular] -> 2 H+ [no Compartment] + succ [no Compartment]. T054, no gene assigned.
- H+ [no Compartment] + succ [no Compartment] -> H+ [extracellular] + succ [extracellular]. T056, no gene assigned.
- 3 H+ [extracellular] + succ [extracellular] -> 3 H+ [no Compartment] + succ [no Compartment]. T055, no gene assigned.
- succ [no Compartment] + tartr-L_e [extracellular] <-> succ [extracellular] + tartr_LSQBKTL_RSQBKT [no Compartment]. T058, no gene assigned.
- succ [no Compartment] + tartr-L_e [extracellular] <-> succ [extracellular] + tartr_LSQBKTL_RSQBKT [no Compartment]. T083, no gene assigned.
- cit [extracellular] + succ [no Compartment] -> cit [no Compartment] + succ [extracellular]. T137, no gene assigned.
- fum [extracellular] + 3 H+ [extracellular] -> fum [no Compartment] + 3 H+ [no Compartment]. T155, no gene assigned.
- ATP C10H12N5O13P3 [no Compartment] + H2O [no Compartment] + rib-D_e [extracellular] -> ADP C10H12N5O10P2 [no Compartment] + H+ [no Compartment] + Phosphate [no Compartment] + rib_LSQBKTD_RSQBKT [no Compartment]. T157, no gene assigned.
- dcyt [extracellular] + H+ [extracellular] -> dcyt [no Compartment] + H+ [no Compartment]. T158, no gene assigned.
- fru [extracellular] -> fru [no Compartment]. T159, no gene assigned.
- a_5mthf [no Compartment] <-> a-5mthf_e [extracellular]. T160, no gene assigned.
- 2 H+ [extracellular] + NADH [no Compartment] + NADP+ [no Compartment] -> 2 H+ [no Compartment] + NAD+ [no Compartment] + NADPH [no Compartment]. cofact14, no gene assigned.
- ATP C10H12N5O13P3 [no Compartment] + H+ [no Compartment] + H2O [no Compartment] -> ADP C10H12N5O10P2 [no Compartment] + H+ [extracellular] + Phosphate [no Compartment]. resp17, no gene assigned.
- H2O [extracellular] <-> H2O [no Compartment]. T161, no gene assigned.
- Ammonium [extracellular] <-> Ammonium [no Compartment]. T162, no gene assigned.
- H+ [extracellular] + Phosphate [extracellular] <-> H+ [no Compartment] + Phosphate [no Compartment]. T163, no gene assigned.
- ATP C10H12N5O13P3 [no Compartment] + H2O [no Compartment] + so4 [extracellular] -> ADP C10H12N5O10P2 [no Compartment] + H+ [no Compartment] + Phosphate [no Compartment] + so4 [no Compartment]. T164, no gene assigned.
- H+ [extracellular] + lys-L_e [extracellular] <-> H+ [no Compartment] + lys_LSQBKTL_RSQBKT [no Compartment]. T166, no gene assigned.
- sucr [extracellular] <-> sucr [no Compartment]. T167, no gene assigned.
- sbt_LSQBKTD_RSQBKT [no Compartment] <-> sbt [extracellular]. T168, no gene assigned.
- acin [no Compartment] <-> acin [extracellular]. T169, no gene assigned.
- glyc [no Compartment] <-> glyc [extracellular]. T170, no gene assigned.
- formate [no Compartment] -> formate [extracellular]. T171, no gene assigned.
- xltol [no Compartment] -> xltol [extracellular]. T172, no gene assigned.
- butol [no Compartment] -> butol [extracellular]. T173, no gene assigned.
- gal [extracellular] -> gal [no Compartment]. gal3, no gene assigned.
- ppACP [no Compartment] <-> met-D_e [extracellular]. Ttambahan, no gene assigned.